Organism: Geobacter sp. (strain M21)

Member: Acyl carrier protein, gene acpP (GM21_1157), UniProt C6E345
  Location: Cytoplasm
  Function: Carrier of the growing fatty acid chain in fatty acid biosynthesis.
  Evidence for the pathway: by sequence model

Pathway: fatty acid biosynthesis (lipid metabolism) in Geobacter sp. (strain M21).
